(3R)-hydroxy-(9Z,12Z,15Z,18Z,21Z)-tetracosapentaenoyl-CoA = (2E,9Z,12Z,15Z,18Z,21Z)-tetracosahexaenoyl-CoA + H2O
Rhea reaction RHEA:39475

Participants:
- (3R)-hydroxy-(9Z,12Z,15Z,18Z,21Z)-tetracosapentaenoyl-CoA [(3R,9Z,12Z,15Z,18Z,21Z)-3-hydroxytetracosapentaenoyl-CoA(4−)]: CHEBI:76462; formula C45H68N7O18P3S, charge -4; SMILES CC/C=C\C/C=C\C/C=C\C/C=C\C/C=C\CCCCC[C@@H](O)CC(=O)SCCNC(=O)CCNC(=O)[C@H](O)C(C)(C)COP(=O)([O-])OP(=O)([O-])OC[C@H]1O[C@@H](n2cnc3c(N)ncnc32)[C@H](O)[C@@H]1OP(=O)([O-])[O-]
- (2E,9Z,12Z,15Z,18Z,21Z)-tetracosahexaenoyl-CoA [(2E,9Z,12Z,15Z,18Z,21Z)-tetracosahexaenoyl-CoA(4−)]: CHEBI:76464; formula C45H66N7O17P3S, charge -4; SMILES CC/C=C\C/C=C\C/C=C\C/C=C\C/C=C\CCCCC/C=C/C(=O)SCCNC(=O)CCNC(=O)[C@H](O)C(C)(C)COP(=O)([O-])OP(=O)([O-])OC[C@H]1O[C@@H](n2cnc3c(N)ncnc32)[C@H](O)[C@@H]1OP(=O)([O-])[O-]
- H2O [water]: CHEBI:15377; formula H2O, charge 0; SMILES O
Reaction SMILES (left to right): CC/C=C\C/C=C\C/C=C\C/C=C\C/C=C\CCCCC[C@@H](O)CC(=O)SCCNC(=O)CCNC(=O)[C@H](O)C(C)(C)COP(=O)([O-])OP(=O)([O-])OC[C@H]1O[C@@H](N2C=NC3=C2N=CN=C3N)[C@H](O)[C@@H]1OP(=O)([O-])[O-]>>CC/C=C\C/C=C\C/C=C\C/C=C\C/C=C\CCCCC/C=C/C(=O)SCCNC(=O)CCNC(=O)[C@H](O)C(C)(C)COP(=O)([O-])OP(=O)([O-])OC[C@H]1O[C@@H](N2C=NC3=C2N=CN=C3N)[C@H](O)[C@@H]1OP(=O)([O-])[O-].[H]O[H]
Status: approved, chemically balanced.
Gene Ontology function: GO:0080023 (2E)-enoyl-CoA hydratase activity
Specific form of: a (3R)-3-hydroxyacyl-CoA = a (2E)-enoyl-CoA + H2O (RHEA:26526)

Literature: PMID:18554506
